Radiation Injuries, Experimental
Organism: Homo sapiens
Source: DisGeNet, disease

Members (11):
1. HIF1A, IFNG, IL18, IL1B, MAPK1, MAPK3, NOS1, PCNA, SOD1, SOD2, TNF